Reaction: Unknown (MNXM1104963) = Lutean (MNXM168236) + H2O (WATER)
Not balanced or not checked.
Compounds:
- Unknown (MNXM1104963; sabiorkM:7)
- Lutean (MNXM168236; sabiorkM:28096)
- H2O (WATER; mnx:WATER), H2O, charge 0, SMILES [H]O[H]

The same reaction in each source database:
- SABIO-RK: H2O + Lutean = Unknown

Names: glucan endo-1,6-beta-glucosidase
EC numbers: 3.2.1.75 (glucan endo-1,6-beta-glucosidase)
Source identifiers: SABIO-RK 12879
MetaNetX MNXR131559
